C1x-C8x:*-*:C2x+N2x-C8x+N5x; C1y-C8y:*-*:C2x+C2x+C6a-C8x+C8x+C6a
KEGG reaction class RC02161 (atom-type changes at the reaction centre, the different atoms and the matched atoms)

Substrate-product pairs
* Nicotinate / 3,6-Dihydronicotinic acid

Reactions
* Nicotinate <=> 3,6-Dihydronicotinic acid (R08426)

Pathways
* Tropane, piperidine and pyridine alkaloid biosynthesis (rn00960)
* Biosynthesis of secondary metabolites (rn01110)
